MNXR206749: reaction in the MetaNetX namespace

Reaction: NADH (MNXM10) + 18,20-dioxo-20-CoA-leukotriene B4 (MNXM1560430) + 6 H(+) (MNXM1) = 20-CoA-20-oxo-18R-hydroxyleucotriene B4 (MNXM734694) + NAD(+) (MNXM8)
Mass and charge balanced.
Compounds:
- NADH (MNXM10; chebi:57945), C21H27N7O14P2, charge -2, SMILES NC(=O)C1=CN([C@@H]2O[C@H](COP(=O)([O-])OP(=O)([O-])OC[C@H]3O[C@@H](N4C=NC5=C4N=CN=C5N)[C@H](O)[C@@H]3O)[C@@H](O)[C@H]2O)C=CC1
- 18,20-dioxo-20-CoA-leukotriene B4 (MNXM1560430; vmhM:CE6183), C41H57N7O22P3S, charge -5, SMILES CC(C)(COP(=O)(O)OP(=O)(O)OC[C@H]1O[C@@H](N2C=NC3=C(N)N=CN=C32)[C@@H](O)[C@H]1OP(=O)([O-])[O-])C(O)C([O-])=NCCC([O-])=NCCSC(=O)CC(=O)CC/C=C\C[C@H](O)/C=C/C=C/C=C\[C@H](O)CCCC(=O)[O-]
- H(+) (MNXM1; mnx:PROTON), H, charge 1, SMILES [H+]
- 20-CoA-20-oxo-18R-hydroxyleucotriene B4 (MNXM734694; hmdb:HMDB0012631), C41H64N7O22P3S, charge 0, SMILES CC(C)(COP(=O)(O)OP(=O)(O)OCC1OC(N2C=NC3=C2N=CN=C3N)C(O)C1OP(=O)(O)O)C(O)C(=O)NCCC(=O)NCCSC(=O)CC(O)CCC=CCC(O)C=CC=CC=CC(O)CCCC(=O)O
- NAD(+) (MNXM8; chebi:57540), C21H26N7O14P2, charge -1, SMILES NC(=O)C1=CC=C[N+]([C@@H]2O[C@H](COP(=O)([O-])OP(=O)([O-])OC[C@H]3O[C@@H](N4C=NC5=C4N=CN=C5N)[C@H](O)[C@@H]3O)[C@@H](O)[C@H]2O)=C1

The same reaction in each source database:
- VMH RE3564C: Nicotinamide adenine dinucleotide + 20-CoA-20-oxo-18R-hydroxyleucotriene B4 => h + Nicotinamide adenine dinucleotide - reduced + 18,20-dioxo-20-CoA-leukotriene B4
- VMH RE3564M: Nicotinamide adenine dinucleotide + 20-CoA-20-oxo-18R-hydroxyleucotriene B4 => h + Nicotinamide adenine dinucleotide - reduced + 18,20-dioxo-20-CoA-leukotriene B4
- VMH RE3564X: Nicotinamide adenine dinucleotide + 20-CoA-20-oxo-18R-hydroxyleucotriene B4 => h + Nicotinamide adenine dinucleotide - reduced + 18,20-dioxo-20-CoA-leukotriene B4
